Reaction: L-xylose:NADP+ 1-oxidoreductase
KEGG reaction R03586

Equation
L-Xylose + NADP+ <=> L-Xylono-1,4-lactone + NADPH + H+

Compounds
- NADPH (C00005, C21H30N7O17P3)
- NADP+ (C00006, C21H29N7O17P3)
- H+ (C00080, H)
- L-Xylose (C01510, C5H10O5)
- L-Xylono-1,4-lactone (C02994, C5H8O5)

Substrate-product pairs
- NADPH / NADP+ (RC00001)
- L-Xylose / L-Xylono-1,4-lactone (RC00066)

Enzymes
- L-xylose 1-dehydrogenase (EC 1.1.1.113)

Cross-references
- RHEA: 15792
